NrdR regulon
Oceanicola granulosus HTCC2516, RegPrecise 3

Biological process: Deoxyribonucleotide biosynthesis
Effector: Deoxyribonucleotides
Regulator family: NrdR
Regulator locus tag: OG2516_04688
Regulog: NrdR - Rhodobacterales
Regulator type: Transcription factor
Regulation mode: repressor
Size: 1 genes in 1 operons
Method: comparative genomics reconstruction; positions are relative to the first gene's start codon

Regulated operons:
- nrdJ. Site: CCACTAGATGTGGTAG at -211 (score 4.6). Genes: nrdJ (OG2516_03765): Ribonucleotide reductase of class II (coenzyme B12-dependent) (EC 1.17.4.1).
